2-aminopyrimidine
Homo sapiens, Comparative Toxicogenomics Database, MeSH C012180

2-aminopyrimidine analog results in decreased activity of protein:
- CYP3A4 (PMID 19317514)
